Benzo(a)pyrene metabolism
Organism: Bos taurus. WikiPathways WP3263.
This pathway was inferred from Homo sapiens pathway WP696 with a 78.0% conversion rate.
Classified as: xenobiotics biodegradation pathway; cellular detoxification pathway; benzo(a)pyrene metabolic pathway

Metabolism of benzo(a)pyrene, which is facilitated by CYP1A1/CYP1B1, EPHX1 and so on. Metabolism leads to formation of DNA adducts which are very carcinogenic. Also leads to formation of ROS.

How the pathway is wired (the order is not curated; it follows the arrows of the diagram):
1. Benzo[a]pyrene -> 3-hydroxy-benzo[a]pyrene (promoted by CYP1A1:CYP1B1 complex)
2. Benzo[a]pyrene -> 9-hydroxy-benzo[a]pyrene
3. Benzo[a]pyrene -> Benzo[a]pyrene radical cation (promoted by Cytochrome P450 peroxidase)
4. Benzo[a]pyrene -> 7-hydroxy-benzo[a]pyrene
5. Benzo[a]pyrene -> 7,8-epoxy-benzo[a]pyrene (promoted by CYP1A1:CYP1B1 complex)
6. 9-hydroxy-benzo[a]pyrene -> Benzo[a]pyrene-9-sulfate (promoted by SULT)
7. 9-hydroxy-benzo[a]pyrene -> Benzo[a]pyrene-9-glucuronide (promoted by Glucuronosyltransferase)
8. Benzo[a]pyrene radical cation -> 6-hydroxy-benzo[a]pyrene
9. 6-hydroxy-benzo[a]pyrene -> Benzo[a]pyrene-1,6-dione
10. 6-hydroxy-benzo[a]pyrene -> Benzo[a]pyrene-6,12-dione
11. 6-hydroxy-benzo[a]pyrene -> Benzo[a]pyrene-3,6-dione
12. 7-hydroxy-benzo[a]pyrene -> Benzo[a]pyrene-7-sulfate (promoted by SULT)
13. 7-hydroxy-benzo[a]pyrene -> Benzo[a]pyrene-7-glucuronide (promoted by Glucuronosyltransferase)
14. 7,8-epoxy-benzo[a]pyrene -> 3-hydroxy-benzo[a]pyrene
15. 7,8-epoxy-benzo[a]pyrene -> 9-hydroxy-benzo[a]pyrene
16. 7,8-epoxy-benzo[a]pyrene -> 7-hydroxy-benzo[a]pyrene
17. 7,8-epoxy-benzo[a]pyrene -> 7,8-dihydroxy-7,8-dihydro-benzo[a]pyrene (promoted by EPHX1)
18. 7,8-dihydroxy-7,8-dihydro-benzo[a]pyrene -> 9,10-epoxy-7,8-dihydroxy-7,8-dihydro-benzo[a]pyrene (promoted by CYP1B1)
19. 7,8-dihydroxy-7,8-dihydro-benzo[a]pyrene -> Benzo[a]pyrene-7,8-dione (promoted by AKR1A1:AKR1C1 (LOC782061):AKR1C2 (LOC782061):AKR1C3 (LOC782061):AKR1C4 (LOC782061) complex)
20. 9,10-epoxy-7,8-dihydroxy-7,8-dihydro-benzo[a]pyrene -> DNA adducts (dashed line)
21. Benzo[a]pyrene-7,8-dione -> DNA adducts (dashed line)

Members (6): CYP1A1, CYP1B1, EPHX1, AKR1A1, LOC782061, CYP3A4

Compounds: Benzo[a]pyrene, 7,8-epoxy-benzo[a]pyrene, 3-hydroxy-benzo[a]pyrene, 7,8-dihydroxy-7,8-dihydro-benzo[a]pyrene, 9,10-epoxy-7,8-dihydroxy-7,8-dihydro-benzo[a]pyrene, Benzo[a]pyrene radical cation, 6-hydroxy-benzo[a]pyrene, Benzo[a]pyrene-1,6-dione, Benzo[a]pyrene-6,12-dione, Benzo[a]pyrene-3,6-dione, 9-hydroxy-benzo[a]pyrene, 7-hydroxy-benzo[a]pyrene, Benzo[a]pyrene-7,8-dione, Benzo[a]pyrene-9-sulfate, Benzo[a]pyrene-7-sulfate, Benzo[a]pyrene-7-glucuronide, Benzo[a]pyrene-9-glucuronide

Diagram labels: Autoxidation; Isomerisation; + Reactive oxygen species
References:
- Snyder R et al. (1996) An overview of benzene metabolism. Environ Health Perspect. PMID 9118888
- Malejka-Giganti D et al. (1994) Peroxidative metabolism of carcinogenic N-arylhydroxamic acids: implications for tumorigenesis. Environ Health Perspect. PMID 7889863
- Jiang H et al. (2007) Metabolism of benzo[a]pyrene in human bronchoalveolar H358 cells using liquid chromatography-mass spectrometry. Chem Res Toxicol. PMID 17702526
- Boysen G et al. (2003) Analysis of DNA and protein adducts of benzo[a]pyrene in human tissues using structure-specific methods. Mutat Res. PMID 12510015
- Kisselev P et al. (2002) Epoxidation of benzo[a]pyrene-7,8-dihydrodiol by human CYP1A1 in reconstituted membranes. Effects of charge and nonbilayer phase propensity of the membrane. Eur J Biochem. PMID 11952781
- Luch A (2005) Nature and nurture - lessons from chemical carcinogenesis. Nat Rev Cancer. PMID 15660110
- Jin Y et al. (2007) Aldo-keto reductases and bioactivation/detoxication. Annu Rev Pharmacol Toxicol. PMID 16970545